Pathway figure: The microglial GPR35‐mediated neuroinflammatory cascade in the hippocampus and consequent progression of epileptogenesis
Paper: Microglial GPR35 Ameliorates Epileptogenesis and Neuroinflammation via PDGFA Domain 2 Signaling. Qi Wang, et al. Adv Sci (Weinh). 2026 Apr;13(19). PMC13045304, F10
Possible Homo sapiens genes, matched automatically to the figure's text: MICE, GPR35, IL10, IL6, CD68

Caption: Schematic illustration of the microglial GPR35‐mediated neuroinflammatory cascade in the hippocampus and consequent progression of epileptogenesis. Activation of microglial GPR35 by its agonist L‐Kyna initiates a protective signaling cascade in the hippocampus. This pathway involves binding to PDGFA (via the PDG2 domain), activation of the PI3K‐AKT axis, suppression of pro‐inflammatory factor release, and promotion of anti‐inflammatory responses. Consequently, neuroinflammation is attenuated, leading to reduced epileptogenesis and improved cognitive deficits. GPR35 and its downstream effector PDGFA in hippocampal microglia are essential for modulating seizure susceptibility and associated cognitive impairments
